# THF-L-glutamate
KEGG compound C09332
Also called: Tetrahydropteroyldiglutamate; (6S)-H4PteGlu2

Properties:
- Formula: C24H30N8O9
- Exact mass: 574.2136
- Mol weight: 574.54

Reactions:
- ATP + Tetrahydrofolate + L-Glutamate <=> ADP + Orthophosphate + THF-L-glutamate (R00942, EC 6.3.2.17)

Pathways:
- Folate biosynthesis (map00790)
- Biosynthesis of cofactors (map01240)

Cross-references:
- PubChem: 11523
- ChEBI: 27650
- J-GLOBAL: J2.769.210I
